Text mining of the figure suggests these Homo sapiens genes: COMT, CAD, JCAD

Caption: Lignin biosynthetic pathway. Alternative monomers and heterologously expressed enzymes are shown in bold. PAL, phenylalanine ammonia-lyase; C4H, cinnamate 4-hydroxylase; 4CL, 4-coumarate:CoA ligase; HCT, p-Hydroxycinnamoyl-CoA:quinate/shikimate-p-hydroxycinnamoyltransferase; C3’H, p-coumaroyl quinate/shikimate 3’-hydroxylase; CSE, caffeoyl shikimate esterase; CCoAOMT, caffeoyl-CoA O-methyltransferase; CCR, cinnamoyl-CoA reductase; F5H, ferulate 5-hydroxylase/CAld5H, coniferaldehyde 5-hydroxylase; COMT, caffeic acid O-methyltransferase; CAD, cinnamyl alcohol dehydrogenase; FMT, feruloyl-CoA monolignol transferase; PMT, p-coumaroyl-CoA monolignol transferase.
Paper: Lignin Engineering in Forest Trees. Alexandra Chanoca, et al. Front Plant Sci. 2019;10:912. PMC6671871, F1
Pathway figure: Lignin biosynthetic pathway
